Caption: Genomic organization and enzymatic pathway of domoic acid (DA) and kainic acid (KA) biosynthesis across algal taxa. (A) Schematic overview of kainoid-producing species and a representative synteny map of their associated biosynthetic gene clusters (BGCs). Species shown include the KA-producing red algae Digenea simplex and Palmaria palmata, the DA-producing red alga Chondria armata (Rhodophyta), and DA-producing species from the genera Pseudo-nitzschia and Nitzschia (Bacillariophyta). Only the general structure and gene order of the BGCs are depicted, based on the architectures described in Wood-Rocca et al. (4). The Pseudo-nitzschia BGC corresponds to a consensus representation derived from P. australis, P. cuspidata, P. multiseries, P. multistriata, and P. seriata. For Nitzschia navis-varingica, the cluster is shown in truncated form for readability: the genomic distances between dabC-dabA and dabA-dabD are each approximately three times longer in the native locus. In this cluster, more coding regions have been identified and correspond to additional genes potentially involved in the regulation of DA biosynthesis. (B) Overview of the biosynthetic pathways and enzymes involved in DA and KA production. Biosynthesis begins with the condensation of l-glutamate (Glu) with an isoprenoid unit—either geranyl diphosphate (GPP) or dimethylallyl diphosphate (DMAPP)—catalyzed by an N-prenyltransferase (DabA, RadA, or KabA). This is followed by cyclization by a kainoid synthase (DabC, RadC, or KabC) to produce DA or KA. In DA-producing species, the monoterpene-derived alkyl chain (from GPP) enables an oxidation, before or potentially after the cyclization, by a cytochrome P450 enzyme (DabD and RadD), which installs the terminal carboxylic acid
Paper: Tracing the origin and evolution of specialized biosynthetic pathways in marine organisms. Laure Martinelli, et al. mBio. 2026 Mar;17(3). PMC12977460, F1
Pathway figure: Genomic organization and enzymatic pathway of domoic acid (DA) and kainic acid (KA) biosynthesis across algal taxa
